ModelSEED biochemistry: EC 1.10.5

1 reactions.

unnamed reaction (rxn41993): H+ + Reduced nicotinamide riboside + Quinones <=> N-Ribosylnicotinamide. EC 1.10.5.1; MetaCyc 1.10.99.2-RXN; not balanced as written (MI:C:-6/H:-2/O:-2/R:-4)